5,8-dihydroxy-3-methyl-4-(9H)-naphtho(2,3-c)furanone
Mus musculus, Comparative Toxicogenomics Database, MeSH C096620

5,8-dihydroxy-3-methyl-4-(9H)-naphtho(2,3-c)furanone results in decreased expression of mRNA:
- Agbl2, Aspscr1, Bcat2, Bicc1, Ctdspl, Manba, Nudc, Pdss2, Pitrm1, Plk2, Prkg1, Rufy2, Smarcb1, Stxbp1, Vps8 (PMID 36085230)

5,8-dihydroxy-3-methyl-4-(9H)-naphtho(2,3-c)furanone affects the localization of mRNA:
- Agbl2 (PMID 36085230)

5,8-dihydroxy-3-methyl-4-(9H)-naphtho(2,3-c)furanone results in increased expression of mRNA:
- Id1 (PMID 36085230)

Interactions in context:
- 5,8-dihydroxy-3-methyl-4-(9H)-naphtho(2,3-c)furanone results in decreased expression of and results in decreased stability of AGBL2 mRNA (PMID 36085230)
- AGBL2 protein inhibits the reaction [5,8-dihydroxy-3-methyl-4-(9H)-naphtho(2,3-c)furanone results in decreased expression of NUDC mRNA] (PMID 36085230)
- 5,8-dihydroxy-3-methyl-4-(9H)-naphtho(2,3-c)furanone inhibits the reaction [ELAVL1 protein binds to ELAVL1 protein] (PMID 36085230)
- [5,8-dihydroxy-3-methyl-4-(9H)-naphtho(2,3-c)furanone inhibits the reaction [ELAVL1 protein binds to ELAVL1 protein]] which results in increased abundance of ELAVL1 protein (PMID 36085230)
- ELAVL1 protein inhibits the reaction [5,8-dihydroxy-3-methyl-4-(9H)-naphtho(2,3-c)furanone inhibits the reaction [ELAVL1 protein binds to ELAVL1 protein]] (PMID 36085230)
- [ELAVL1 protein inhibits the reaction [5,8-dihydroxy-3-methyl-4-(9H)-naphtho(2,3-c)furanone inhibits the reaction [ELAVL1 protein binds to ELAVL1 protein]]] which results in increased abundance of ELAVL1 protein (PMID 36085230)

Effects on cell and tissue processes:
- 5,8-dihydroxy-3-methyl-4-(9H)-naphtho(2,3-c)furanone results in decreased DNA-templated transcription, in Zygote (PMID 36085230)
- [5,8-dihydroxy-3-methyl-4-(9H)-naphtho(2,3-c)furanone affects mitotic cell cycle process] which results in decreased embryonic cleavage, in Zygote (PMID 36085230)
- [5,8-dihydroxy-3-methyl-4-(9H)-naphtho(2,3-c)furanone inhibits the reaction [ELAVL1 protein binds to ELAVL1 protein]] which results in decreased embryonic cleavage, in Zygote (PMID 36085230)
- AGBL2 protein inhibits the reaction [[5,8-dihydroxy-3-methyl-4-(9H)-naphtho(2,3-c)furanone affects mitotic cell cycle process] which results in decreased embryonic cleavage], in Zygote (PMID 36085230)
- ELAVL1 protein inhibits the reaction [[5,8-dihydroxy-3-methyl-4-(9H)-naphtho(2,3-c)furanone affects mitotic cell cycle process] which results in decreased embryonic cleavage], in Zygote (PMID 36085230)
- 5,8-dihydroxy-3-methyl-4-(9H)-naphtho(2,3-c)furanone affects mitotic cell cycle process, in Zygote (PMID 36085230)
